Nitrogen Dioxide
Rattus norvegicus, Comparative Toxicogenomics Database, MeSH D009585

Nitrogen Dioxide results in increased expression of mRNA:
- Cat, Gpx3, Sod1 (PMID 15336314)
- Bax, Tp53 (PMID 22621880)
- Ggt1, Gsr (PMID 16049373)
- Drd2 (PMID 19733627)

Nitrogen Dioxide results in increased expression of protein:
- Bax, Fos, Jun, Tp53 (PMID 22621880)

Nitrogen Dioxide results in decreased expression of mRNA:
- Gclm, Gpx3, Gss (PMID 16049373)

Nitrogen Dioxide results in decreased activity of protein:
- Sod1, Sod2 (PMID 22621880)

Nitrogen Dioxide affects the expression of mRNA:
- Gpx4 (PMID 16049373)

Nitrogen Dioxide results in increased activity of protein:
- Gsr (PMID 16049373)

Interactions in context:
- [Vehicle Emissions results in increased abundance of Nitrogen Dioxide] which results in increased methylation of CDKN2A gene (PMID 26778509)
- [Ozone co-treated with Nitrogen Dioxide] results in increased expression of CXCL2 mRNA (PMID 10986008)
- Nitrogen Dioxide results in increased expression of and results in increased activity of GGT1 protein (PMID 9144455)
- [Ozone co-treated with Nitrogen Dioxide] results in increased expression of IL1B protein (PMID 10986008)
- [Ozone co-treated with Nitrogen Dioxide] results in increased expression of IL6 protein (PMID 10986008)
- [Vehicle Emissions results in increased abundance of Nitrogen Dioxide] which results in increased methylation of NOS2 gene (PMID 26778509)
- [Ozone co-treated with Nitrogen Dioxide] results in increased expression of TGFB1 mRNA (PMID 10986008)
- [Ozone co-treated with Nitrogen Dioxide] results in increased expression of TNF protein (PMID 10986008)
- [Ozone co-treated with Nitrogen Dioxide] results in increased expression of TXN1 mRNA (PMID 10986008)

Effects on cell and tissue processes:
- Nitrogen Dioxide results in increased apoptotic process, in Brain, Neurons (PMID 22621880)
- Nitrogen Dioxide results in increased cell death, in Pulmonary Alveoli, Epithelial Cells, Cell Line (PMID 11350828)
- [[Air Pollutants results in increased abundance of Nitrogen Dioxide] which affects DNA methylation] which results in decreased methylation of MAGEA4 promoter, in Lung (PMID 29964965)
- [[Air Pollutants results in increased abundance of Nitrogen Dioxide] which affects DNA methylation] which results in decreased methylation of MGMT promoter, in Lung (PMID 29964965)
- [[Air Pollutants results in increased abundance of Nitrogen Dioxide] which affects DNA methylation] which results in decreased methylation of TP53 promoter, in Lung (PMID 29964965)
- [[Air Pollutants results in increased abundance of Nitrogen Dioxide] which affects DNA methylation] which results in increased methylation of MAGEA4 promoter, in Blood (PMID 29964965)
- [[Vehicle Emissions results in increased abundance of Nitrogen Dioxide] which affects DNA methylation] which results in decreased methylation of MAGEA4 promoter, in Lung (PMID 29964965)
- [[Vehicle Emissions results in increased abundance of Nitrogen Dioxide] which affects DNA methylation] which results in decreased methylation of MGMT promoter, in Lung (PMID 29964965)
- [[Vehicle Emissions results in increased abundance of Nitrogen Dioxide] which affects DNA methylation] which results in decreased methylation of TP53 promoter, in Lung (PMID 29964965)
- [[Vehicle Emissions results in increased abundance of Nitrogen Dioxide] which affects DNA methylation] which results in increased methylation of MAGEA4 promoter, in Blood (PMID 29964965)
- [Vitamin E co-treated with Nitrogen Dioxide] results in decreased membrane lipid catabolic process, in Microsomes (PMID 7078357)
- [Vehicle Emissions results in increased abundance of Nitrogen Dioxide] which results in increased negative regulation of DNA methylation, in Blood (PMID 26778509)
